A compound

[Properties]
- Formula: C28H50O5
- Exact mass: 466.3658
- Mol weight: 466.69

[Reactions]
- 6-Deoxocastasterone + Oxygen + [Reduced NADPH---hemoprotein reductase] <=> this compound + H2O + [Oxidized NADPH---hemoprotein reductase] (R07450, EC 1.14.14.179, 1.14.-.-)
- this compound + Oxygen + [Reduced NADPH---hemoprotein reductase] <=> Castasterone + 2 H2O + [Oxidized NADPH---hemoprotein reductase] (R07451, EC 1.14.14.179, 1.14.-.-)

[Pathways]
- Brassinosteroid biosynthesis (map00905)
- Metabolic pathways (map01100)
- Biosynthesis of secondary metabolites (map01110)

[Modules]
- Castasterone biosynthesis, campesterol => castasterone (M00371)

[Classification]
- Lipids > ST  Sterol lipids > ST01 Sterols > ST0103 Ergosterols and C24-methyl derivatives

Name of this compound: 6alpha-Hydroxycastasterone
KEGG compound C15803

[Cross-references]
- PubChem: 47205128
- ChEBI: 20760
- LIPIDMAPS: LMST01030128
- NIKKAJI: J1.076.361D
